Relations between molecules in a Homo sapiens pathway from PANTHER.
Pathway Commons derived these pairs by rule from the database's reactions. Any PMIDs belong to those reactions, and may not test the pair.

gamma-aminobutyric acid affects GABBR1 [PMID 10683198, 11125035]; GABBR2 [PMID 11125035, 21729720]; GNAI1, GNAI3, GNAO1, GNB1, GNB2, GNB3, GNB4, GNG11, GNG3, GNG4, GNG5, GNG7, GNG8, GNGT2.
Each of ADCY1, ADCY2, ADCY4, ADCY5, ADCY6, ADCY7, ADCY8, ADCY9 changes the state of PRKACA, PRKACB, PRKACG [PMID 1677768, 2001286, 2114169, 3104109, 6328915, 7589461 and 20 more]; PRKAR1A, PRKAR1B, PRKAR2A, PRKAR2B [PMID 1677768, 2001286, 2114169, 3104109, 6328915, 7589461 and 23 more].
Each of GNAI1, GNAI3, GNAO1 changes the state of ADCY1, ADCY2, ADCY4, ADCY5, ADCY6, ADCY7, ADCY8, ADCY9 [PMID 2551506, 7476905, 11040035].
Each of GNB1, GNB2, GNB3, GNB4, GNG11, GNG3, GNG4, GNG5, GNG7, GNG8, GNGT2 changes the state of CACNA1A, CACNA1B, CACNA1G, KCNJ3.
Found in complexes with one another: GABBR1, GNAI1, GNB1, GNG11 [PMID 25733868].
Found in complexes with one another: GABBR1, GNAI3, GNB2, GNG3 [PMID 25733868].
Found in complexes with one another: GABBR1, GNAO1, GNB3, GNG4 [PMID 25733868].
Found in complexes with one another: GABBR1, GNAI1, GNB4, GNG5 [PMID 25733868].
Found in complexes with one another: GABBR1, GNAI1, GNB1, GNG7 [PMID 25733868].
Found in complexes with one another: GABBR1, GNAI1, GNB1, GNG8 [PMID 25733868].
Found in complexes with one another: GABBR1, GNAI1, GNB1, GNGT2 [PMID 14734786].
Found in complexes with one another: GABBR2, GNAI1, GNB1, GNG11.
Found in complexes with one another: GABBR2, GNAI3, GNB2, GNG3.
Found in complexes with one another: GABBR2, GNAO1, GNB3, GNG4.
Found in complexes with one another: GABBR2, GNAI3, GNB4, GNG5.
Found in complexes with one another: GABBR2, GNAI3, GNB1, GNG7.
Found in complexes with one another: GABBR2, GNAI3, GNB2, GNG8 [PMID 25733868].
Found in complexes with one another: GABBR2, GNAI3, GNB2, GNGT2.
Found in complexes with one another: GNAI1, GNB2, GNG3 [PMID 25733868].
Found in complexes with one another: GNAI1, GNB3, GNG4 [PMID 14734786, 25733868].
Found in complexes with one another: GNAI3, GNB3, GNG11 [PMID 25733868].
Found in complexes with one another: GNAI3, GNB1, GNG4 [PMID 25733868].
Found in complexes with one another: GNAO1, GNB1, GNG11.
Found in complexes with one another: GNAO1, GNB2, GNG3.
Found in complexes with one another: GNAO1, GNB4, GNG5.
Found in complexes with one another: GNAO1, GNB2, GNG7 [PMID 25733868].
Found in complexes with one another: GNAO1, GNB3, GNG8 [PMID 25733868].
Found in complexes with one another: GNAO1, GNB3, GNGT2 [PMID 14734786].
Found in complexes with one another: GNB1, GNG3 [PMID 25733868].
Found in complexes with one another: GNB1, GNG5 [PMID 25733868].
Found in complexes with one another: GNB2, GNG11 [PMID 25733868].
Found in complexes with one another: GNB2, GNG4 [PMID 25733868].
Found in complexes with one another: GNB2, GNG5 [PMID 25733868].
Found in complexes with one another: GNB3, GNG3 [PMID 25733868].
Found in complexes with one another: GNB3, GNG5 [PMID 25733868].
Found in complexes with one another: GNB3, GNG7 [PMID 25733868].
Found in complexes with one another: GNB4, GNG11 [PMID 25733868].
Found in complexes with one another: GNB4, GNG3 [PMID 25733868].
Found in complexes with one another: GNB4, GNG4 [PMID 25733868].
Found in complexes with one another: GNB4, GNG7 [PMID 25733868].
Found in complexes with one another: GNB4, GNG8 [PMID 25733868].
Found in complexes with one another: GNB4, GNGT2.

Genes (35): ADCY1, ADCY2, ADCY4, ADCY5, ADCY6, ADCY7, ADCY8, ADCY9, CACNA1A, CACNA1B, CACNA1G, GABBR1, GABBR2, GNAI1, GNAI3, GNAO1, GNB1, GNB2, GNB3, GNB4, GNG11, GNG3, GNG4, GNG5, GNG7, GNG8, GNGT2, KCNJ3, PRKACA, PRKACB, PRKACG, PRKAR1A, PRKAR1B, PRKAR2A, PRKAR2B
Small molecules (1): gamma-aminobutyric acid

Pathway: GABA-B_receptor_II_signaling